A human disease entry

Genes
  PNPLA6 (patatin like domain 6, lysophospholipase)

Pathways
  Glycerophospholipid metabolism (hsa00564)

This disease is Boucher-Neuhauser syndrome.
KEGG disease H02140
Category: Nervous system disease

Boucher-Neuhauser syndrome (BNS) is a rare syndrome characterized by the triad of early-onset autosomal-recessive cerebellar ataxia (ARCA), hypogonadotropic hypogonadism, and chorioretinal dystrophy. Gait ataxia in BNS has been typically reported between the first and third decades of life; later ages of onset are rare. BNS has recently been linked to autosomal-recessive mutations in the PNPLA6 gene.

Parent group
  PNPLA6-related disorders

Classification
  Human diseases in ICD-11 classification > 08 Diseases of the nervous system > Movement disorders > 8A03  Ataxic disorders

Cross-references
  ICD-11: 8A03.1Y
  MeSH: C565850
  OMIM: 215470

References
  Boucher BJ and Gibberd FB. Familial ataxia, hypogonadism and retinal degeneration. Acta Neurol Scand 45:507-10 (1969) PMID:5806782
  Neuhauser G and Opitz JM. Autosomal recessive syndrome of cerebellar ataxia and hypogonadotropic hypogonadism. Clin Genet 7:426-34 (1975) PMID:1149314
  Tarnutzer AA et al. Boucher-Neuhauser syndrome: cerebellar degeneration, chorioretinal dystrophy and hypogonadotropic hypogonadism: two novel cases and a review of 40 cases from the  literature. J Neurol 262:194-202 (2015) doi:10.1007/s00415-014-7555-9
  Deik A et al. Compound heterozygous PNPLA6 mutations cause Boucher-Neuhauser syndrome with late-onset ataxia. J Neurol 261:2411-23 (2014) doi:10.1007/s00415-014-7516-3
  Synofzik M et al. PNPLA6 mutations cause Boucher-Neuhauser and Gordon Holmes syndromes as part of a broad neurodegenerative spectrum. Brain 137:69-77 (2014) doi:10.1093/brain/awt326
  Topaloglu AK et al. Loss-of-function mutations in PNPLA6 encoding neuropathy target esterase underlie pubertal failure and neurological deficits in Gordon Holmes syndrome. J Clin Endocrinol Metab 99:E2067-75 (2014) doi:10.1210/jc.2014-1836
